Enzyme: N-acetyl-beta-glucosaminyl-glycoprotein 4-beta-N-acetylgalactosaminyltransferase
EC 2.4.1.244
Class: Transferases > Glycosyltransferases > Hexosyltransferases
Systematic name: UDP-N-acetyl-alpha-D-galactosamine:N-acetyl-beta-D-glucosaminyl-group 4-beta-N-acetylgalactosaminyltransferase
Also called: beta1,4-N-acetylgalactosaminyltransferase III; beta4GalNAc-T3; beta1,4-N-acetylgalactosaminyltransferase IV; beta4GalNAc-T4; UDP-N-acetyl-D-galactosamine:N-acetyl-D-glucosaminyl-group beta-1,4-N-acetylgalactosaminyltransferase; UDP-N-acetyl-D-galactosamine:N-acetyl-beta-D-glucosaminyl-group 4-beta-N-acetylgalactosaminyltransferase

Reaction:
  UDP-N-acetyl-alpha-D-galactosamine + N-acetyl-beta-D-glucosaminyl group = UDP + N-acetyl-beta-D-galactosaminyl-(1->4)-N-acetyl-beta-D-glucosaminyl group

Reactions in KEGG:
  UDP-N-acetyl-D-galactosamine + G00388 <=> UDP + G05309 (R07610)
  UDP-N-acetyl-D-galactosamine + G05309 <=> UDP + G00704 (R07611)

Substrates:
  UDP-N-acetyl-alpha-D-galactosamine; N-acetyl-beta-D-glucosaminyl group

Products:
  UDP; N-acetyl-beta-D-galactosaminyl-(1->4)-N-acetyl-beta-D-glucosaminyl group

Pathways:
  Various types of N-glycan biosynthesis (map00513)
  Metabolic pathways (map01100)

Comment:
  The enzyme from human can transfer N-acetyl-D-galactosamine (GalNAc) to N-glycan and O-glycan substrates that have N-acetyl-D-glucosamine (GlcNAc) but not D-glucuronic acid (GlcUA) at their non-reducing end. The N-acetyl-beta-D-glucosaminyl group is normally on a core oligosaccharide although benzyl glycosides have been used in enzyme-characterization experiments. Some glycohormones, e.g. lutropin and thyrotropin contain the N-glycan structure containing the N-acetyl-beta-D-galactosaminyl-(1->4)-N-acetyl-beta-D-glucosaminyl group.

Orthologs:
  beta-1,4-N-acetylgalactosaminyltransferase 3 (B4GALNT3, K09656): human B4GALNT3
  beta-1,4-N-acetylgalactosaminyltransferase 4 (B4GALNT4, K09657): human B4GALNT4

History:
  EC 2.4.1.244 created 2006

References:
  Sato T et al. Molecular cloning and characterization of a novel human beta 1,4-N-acetylgalactosaminyltransferase, beta 4GalNAc-T3, responsible for the synthesis of N,N'-diacetyllactosediamine, galNAc beta 1-4GlcNAc. J Biol Chem 278:47534-44 (2003) PMID:12966086
  Gotoh M et al. Molecular cloning and characterization of beta1,4-N-acetylgalactosaminyltransferases IV synthesizing N,N'-diacetyllactosediamine. FEBS Lett 562:134-40 (2004) PMID:15044014
